Organism: Mus musculus
Source: CORUM
Cell line: BBM (intestinal brush border membrane) vesicles (BBMVs)
Purification: comigration in non denaturing gel electropho
Reference: PMID 26258413

Subunits (4):
- Ahcyl1 (S-adenosylhomocysteine hydrolase-like 1): Putative adenosylhomocysteinase 2
- Ezr (ezrin): Ezrin
- Nherf1 (NHERF family PDZ scaffold protein 1): Na(+)/H(+) exchange regulatory cofactor NHE-RF1
- Slc9a3 (solute carrier family 9 (sodium/hydrogen exchanger), member 3): Na+/H+ exchanger

Complex: Ezrin-Nherf1-Irbit-NHE3 complex
NHE3 activation by insulin requires IRBIT, NHERF1, and ezrin to incorporate NHE3 in macromolecular complexes that form the physical basis for NHE3 trafficking to the BBM (brush border membrane) of IECs ( intestinal epithelial cells).
Synonyms: Ezr-Slc9a3r1-Ahcyl1-Slc9a3 complex
Functions: epithelial fluid transport; sodium ion transmembrane transport; hydrogen ion transmembrane transport; localization within membrane
Disease: The restoration of fluid absorption by activation of NHE3 by insulin or LPA indicates that NHE3 can act as a therapeutic target for the treatment of impaired fluid absorption in diabetes.
